Glycosaminoglycan biosynthesis - chondroitin sulfate / dermatan sulfate (KEGG pathway; reactions matched in BKMS-react)

- chondroitin-glucuronate 5-epimerase (EC 5.1.3.19) [Homo sapiens DSE; Mus musculus Dse]: Chondroitin D-glucuronate = dermatan L-iduronate
   note: natural substrates
   ids: KEGG R04104; BRENDA BR194
- galactosylgalactosylxylosylprotein 3-beta-glucuronosyltransferase (EC 2.4.1.135) [Homo sapiens B3GAT1, B3GAT2, B3GAT3; Mus musculus B3gat1, B3gat2, B3gat3]: UDP-glucuronate + 3-beta-D-galactosyl-4-beta-D-galactosyl-O-beta-D-xylosylprotein = UDP + 3-beta-D-glucuronosyl-3-beta-D-galactosyl-4-beta-D-galactosyl-O-beta-D-xylosylprotein
   note: natural substrates, protein
   ids: KEGG R04607,R05928; BRENDA BR36937,BS386743
- protein xylosyltransferase (EC 2.4.2.26) [Homo sapiens XYLT1, XYLT2; Mus musculus Xylt1, Xylt2]; EGF-domain serine xylosyltransferase (EC 2.4.2.63) [Homo sapiens POGLUT1; Mus musculus Poglut1]: UDP-D-xylose + [Protein]-L-serine <=> UDP + beta-D-Xyl-1-Ser
   note: natural substrates, protein
   ids: KEGG R05925; MetaCyc 2.4.2.26-RXN
- xylosylprotein 4-beta-galactosyltransferase (EC 2.4.1.133) [Homo sapiens B4GALT7; Mus musculus B4galt7]: UDP-D-galactose + beta-D-Xyl-1-Ser <=> UDP + beta-D-Gal-(1->4)-beta-D-Xyl-1-Ser
   note: natural substrates, protein
   ids: KEGG R05926
- galactosylxylosylprotein 3-beta-galactosyltransferase (EC 2.4.1.134) [Homo sapiens B3GALT6; Mus musculus B3galt6]: UDP-D-galactose + beta-D-Gal-(1->4)-beta-D-Xyl-1-Ser <=> UDP + beta-D-Gal-(1->3)-beta-D-Gal-(1->4)-beta-D-Xyl-1-Ser
   note: natural substrates, protein
   ids: KEGG R05927
- glucuronylgalactosylproteoglycan 4-beta-N-acetylgalactosaminyltransferase (EC 2.4.1.174) [Homo sapiens CSGALNACT1, CSGALNACT2; Mus musculus Csgalnact1, Csgalnact2]: UDP-N-acetyl-D-galactosamine + beta-D-GlcA-(1->3)-beta-D-Gal-(1->3)-beta-D-Gal-(1->4)-beta-D-Xyl-1-Ser <=> UDP + beta-D-GalNAc-(1->4)-beta-D-GlcA-(1->3)-beta-D-Gal-(1->3)-beta-D-Gal-(1->4)-beta-D-Xyl-1-Ser
   note: natural substrates, protein
   ids: KEGG R05929
- glucuronosyl-N-acetylgalactosaminyl-proteoglycan 4-beta-N-acetylgalactosaminyltransferase (EC 2.4.1.175) [Homo sapiens CHSY1, CHSY3; Mus musculus Chsy1, Chsy3]: UDP-N-acetyl-D-galactosamine + beta-D-GlcA-(1->3)-beta-D-GalNAc-(1->4)-beta-D-GlcA-(1->3)-beta-D-Gal-(1->3)-beta-D-Gal-(1->4)-beta-D-Xyl-1-Ser <=> UDP + beta-D-GalNAc-(1->4)-beta-D-GlcA-(1->3)-beta-D-GalNAc-(1->4)-beta-D-GlcA-(1->3)-beta-D-Gal-(1->3)-beta-D-Gal-(1->4)-beta-D-Xyl-1-Ser
   note: natural substrates
   ids: KEGG R05932
- N-acetylgalactosaminyl-proteoglycan 3-beta-glucuronosyltransferase (EC 2.4.1.226) [Homo sapiens CHSY1, CHSY3; Mus musculus Chsy1, Chsy3]: UDP-D-glucuronate + beta-D-GalNAc-(1->4)-beta-D-GlcA-(1->3)-beta-D-Gal-(1->3)-beta-D-Gal-(1->4)-beta-D-Xyl-1-Ser <=> UDP + beta-D-GlcA-(1->3)-beta-D-GalNAc-(1->4)-beta-D-GlcA-(1->3)-beta-D-Gal-(1->3)-beta-D-Gal-(1->4)-beta-D-Xyl-1-Ser
   note: natural substrates
   ids: KEGG R05931
Gene names in square brackets are Swiss-Prot proteins with that EC number.